Reaction: 1-hexadecanoyl-sn-glycero-3-phosphocholine + (5Z,8Z,11Z,14Z)-eicosatetraenoate + H(+) = 1-hexadecanoyl-2-(5Z,8Z,11Z,14Z-eicosatetraenoyl)-sn-glycero-3-phosphocholine + H2O
Mass and charge balanced.
Compounds:
- 1-hexadecanoyl-sn-glycero-3-phosphocholine (MNXM1107742; chebi:72998), C24H50NO7P, charge 0, SMILES CCCCCCCCCCCCCCCC(=O)OC[C@@H](O)COP(=O)([O-])OCC[N+](C)(C)C
- (5Z,8Z,11Z,14Z)-eicosatetraenoate (MNXM1107770; chebi:32395), C20H31O2, charge -1, SMILES CCCCC/C=C\C/C=C\C/C=C\C/C=C\CCCC(=O)[O-]
- H(+) (MNXM1; mnx:PROTON), H, charge 1, SMILES [H+]
- 1-hexadecanoyl-2-(5Z,8Z,11Z,14Z-eicosatetraenoyl)-sn-glycero-3-phosphocholine (MNXM13925; chebi:73003), C44H80NO8P, charge 0, SMILES CCCCC/C=C\C/C=C\C/C=C\C/C=C\CCCC(=O)O[C@H](COC(=O)CCCCCCCCCCCCCCC)COP(=O)([O-])OCC[N+](C)(C)C
- H2O (WATER; mnx:WATER), H2O, charge 0, SMILES [H]O[H]

The same reaction in each source database:
- MetaCyc: PC(16:0/20:4) + H2O => 1-palmitoyl-sn-glycero-3-phosphocholine + arachidonate + H+
- Rhea: 1-hexadecanoyl-2-(5Z,8Z,11Z,14Z-eicosatetraenoyl)-sn-glycero-3-phosphocholine + H2O = 1-hexadecanoyl-sn-glycero-3-phosphocholine + (5Z,8Z,11Z,14Z)-eicosatetraenoate + H(+)

Names: phospholipase A2
EC numbers: 3.1.1.4 (phospholipase A2)
Source identifiers: MetaCyc RXN-23565, Rhea 40427
MetaNetX MNXR167809
